# betaine-aldehyde dehydrogenase
EC 1.2.1.8
Class: Oxidoreductases > Acting on the aldehyde or oxo group of donors > With NAD+ or NADP+ as acceptor
Systematic name: betaine-aldehyde:NAD+ oxidoreductase
Also called: betaine aldehyde oxidase; BADH; betaine aldehyde dehydrogenase; BetB

Reaction:
betaine aldehyde + NAD+ + H2O = betaine + NADH + 2 H+

Reactions in KEGG:
Betaine aldehyde + NADP+ + H2O <=> Betaine + NADPH + 2 H+ (R02566)
Betaine aldehyde + NAD+ + H2O <=> Betaine + NADH + 2 H+ (R02565)

Substrates:
betaine aldehyde; NAD+; H2O

Products:
betaine; NADH; H+

Pathways:
Glycine, serine and threonine metabolism (map00260)
One carbon pool by folate (map00670)
Metabolic pathways (map01100)

Comment:
In many bacteria, plants and animals, the osmoprotectant betaine is synthesized in two steps: (1) choline to betaine aldehyde and (2) betaine aldehyde to betaine. This enzyme is involved in the second step and appears to be the same in plants, animals and bacteria. In contrast, different enzymes are involved in the first reaction. In plants, this reaction is catalysed by EC 1.14.15.7 (choline monooxygenase), whereas in animals and many bacteria it is catalysed by either membrane-bound EC 1.1.99.1 (choline dehydrogenase) or soluble EC 1.1.3.17 (choline oxidase) [5]. In some bacteria, betaine is synthesized from glycine through the actions of EC 2.1.1.156 (glycine/sarcosine N-methyltransferase) and EC 2.1.1.157 (sarcosine/dimethylglycine N-methyltransferase).

Orthologs:
aldehyde dehydrogenase family 7 member A1 (ALDH7A1, K14085): human ALDH7A1; Arabidopsis ALDH7B4
betaine-aldehyde dehydrogenase (betB, gbsA, K00130): Arabidopsis ALDH10A8, ALDH10A9; E. coli betB

History:
EC 1.2.1.8 created 1961, modified 2005, modified 2011

References:
ROTHSCHILD HA and BARRON ES. The oxidation of betaine aldehyde by betaine aldehyde dehydrogenase. J Biol Chem 209:511-23 (1954) PMID:13192104
Livingstone JR et al. Purification and properties of betaine aldehyde dehydrogenase from Avena sativa. J Plant Res 116:133-40 (2003) PMID:12736784
Munoz-Clares RA et al. Ligand-induced conformational changes of betaine aldehyde dehydrogenase from Pseudomonas aeruginosa and Amaranthus hypochondriacus L. leaves affecting the reactivity of the catalytic thiol. Chem Biol Interact 143-144:129-37 (2003) PMID:12604197
Johansson K et al. Structure of betaine aldehyde dehydrogenase at 2.1 A resolution. Protein Sci 7:2106-17 (1998) PMID:9792097
Waditee R et al. Isolation and functional characterization of N-methyltransferases that catalyze betaine synthesis from glycine in a halotolerant photosynthetic organism Aphanothece halophytica. J Biol Chem 278:4932-42 (2003) PMID:12466265
